Pathway: D-alanine biosynthesis
Organism: Cutibacterium acnes (strain DSM 16379 / KPA171202) (Propionibacterium acnes)

Class: Amino-acid biosynthesis

Sub-pathway: D-alanine from L-alanine
Step 1 of 1: Alanine racemase, gene alr (PPA2285), UniProt Q6A5H2, EC 5.1.1.1
  L-alanine = D-alanine [RHEA:20249]
  Cofactors: pyridoxal 5'-phosphate
  Evidence for the pathway: by sequence model
